One subsystem of iAM_Pc455, a genome-scale metabolic model of Plasmodium cynomolgi strain B: 2 reactions and 2 genes.
The model file names no subsystems; reactions are grouped by the subsystem or pathway that their identifiers have in BiGG, VMH, KEGG or MetaCyc, so a group may be only a fragment of its pathway.

reaction | equation | compartment | EC | gene rule | PMID
Superoxide dismutase | 2 H+ + 2 Superoxide anion -> Hydrogen peroxide + O2 | cytosol | 1.15.1.1 | PCYB_143340 | -
Superoxide dismutase | 2 H+ + 2 Superoxide anion -> Hydrogen peroxide + O2 | mitochondria | 1.15.1.1 | PCYB_113430 | -

Genes: PCYB_143340, PCYB_113430

Subsystem: ROS Detoxification